MNXR160241: Phosphatidate phosphatase (20:5(5Z,8Z,11Z,14Z,17Z)/20:5(5Z,8Z,11Z,14Z,17Z))

Reaction: 1,2-Diacyl-sn-glycerol(20:5(5Z,8Z,11Z,14Z,17Z)/20:5(5Z,8Z,11Z,14Z,17Z)) + phosphate = 1-5,8,11,14,17-eicosapentaenoyl-2-5,8,11,14,17-eicosapentaenoyl-sn-glycerol-3-phosphate + H2O
Not balanced or not checked.
Compounds:
- 1,2-Diacyl-sn-glycerol(20:5(5Z,8Z,11Z,14Z,17Z)/20:5(5Z,8Z,11Z,14Z,17Z)) (MNXM1091561; biggM:12dgr205n3)
- phosphate (MNXM9; chebi:43474), HO4P, charge -2, SMILES [H]OP(=O)([O-])[O-]
- 1-5,8,11,14,17-eicosapentaenoyl-2-5,8,11,14,17-eicosapentaenoyl-sn-glycerol-3-phosphate (MNXM1093571; biggM:pa205n3)
- H2O (WATER; mnx:WATER), H2O, charge 0, SMILES [H]O[H]

The same reaction in each source database:
- BiGG PAPA_EPA_EPA_c (Phosphatidate phosphatase (20:5(5Z,8Z,11Z,14Z,17Z)/20:5(5Z,8Z,11Z,14Z,17Z))): Phosphate + 1,2-Diacyl-sn-glycerol(20:5(5Z,8Z,11Z,14Z,17Z)/20:5(5Z,8Z,11Z,14Z,17Z)) = H2O H2O + 1-5,8,11,14,17-eicosapentaenoyl-2-5,8,11,14,17-eicosapentaenoyl-sn-glycerol-3-phosphate
